Trypsin, crystallized (USP)
KEGG drug D00056
Also called: Trypsin (JAN); Parenzyme (TN)

Efficacy:
  Enzyme (proteolytic)

Classification:
  Anatomical Therapeutic Chemical (ATC) classification > B BLOOD AND BLOOD FORMING ORGANS > B06 OTHER HEMATOLOGICAL AGENTS > B06A OTHER HEMATOLOGICAL AGENTS > B06AA Enzymes > B06AA07 Trypsin
  Anatomical Therapeutic Chemical (ATC) classification > D DERMATOLOGICALS > D03 PREPARATIONS FOR TREATMENT OF WOUNDS AND ULCERS > D03B ENZYMES > D03BA Proteolytic enzymes > D03BA01 Trypsin

Comment:
  Same as: C00298
  ATC code: B06AA07 D03BA01

Cross-references:
  CAS: 9002-07-7
  PubChem: 7847124
  ChEBI: 9765
  NIKKAJI: J247.642H
